BARD1: pathway-derived functional interactions
Reactome functional interaction network. Organism: Homo sapiens.

- BARD1 acts on [activation] FANCA, FANCC, FANCD2, FANCE, FANCF, FANCG, FANCL.
- BARD1 acts on [catalysis, same complex, shared input] TP53.
- BARD1 acts on [catalysis, shared input] SUMO2, UBE2I.
- BARD1 is acted on by [activation, same complex, shared input] ATM, ATR.
- BARD1 is acted on by [activation] CCNE1, CDK2.
- BARD1 is acted on by [catalysis, inhibition, same complex, shared input] BRCA1.
- BARD1 is acted on by [catalysis, same complex, shared input] BLM, CHEK2, RMI1, RMI2, TOP3A.
- BARD1 is acted on by [catalysis] EME1, ERCC1, ERCC4, GEN1, MUS81, RNF4, RTEL1, SLX1A, SLX4, SPIDR.
- BARD1 is acted on by [expression control] FLI1.
- BARD1 is functionally linked, without direction, to [catalysis, inhibition, shared input] RPS27A, UBA52, UBB, UBC.
- BARD1 is functionally linked, without direction, to [same complex, same reaction, shared input] BAP1, FIGNL1, FIRRM.
- BARD1 is functionally linked, without direction, to [same complex, shared input] ABRAXAS1, ATRIP, BABAM1, BABAM2, BRCA2, BRCC3, BRIP1, CHEK1, CLSPN, CSTF1, DNA2, EWSR1, EXO1, H2AX, H3-4, H4C1, HERC2, HUS1, KAT5, MDC1, MRE11, NBN, NSD2, PALB2, PCNA, PIAS4, PRKDC, RAD1, RAD17, RAD50, RAD51, RAD51AP1, RAD51B, RAD51C, RAD51D, RAD52, RAD9A, RAD9B, RBBP8, RFC2, RFC3, RFC4, RFC5, RHNO1, RNF168, RNF8, RPA1, RPA2, RPA3, SEM1, TIMELESS, TIPIN, TOPBP1, TP53BP1, UBE2D3, UBE2L3, UBE2N, UBE2V2, UBXN1, UIMC1, WRN, XRCC2, XRCC3, XRCC5, XRCC6.
- BARD1 is functionally linked, without direction, to [shared input] PAXIP1, RIF1.